Pathway figure: Small GTPases in endothelial barrier regulation
Paper: The role of small GTPases and EPAC-Rap signaling in the regulation of the blood-brain and blood-retinal barriers. Carla J. Ramos, et al. Tissue Barriers. 2017;5(3):e1339768. PMC5571780, Figure 1
Automatic matches of the figure's words to Homo sapiens gene names (unchecked): RHOA, ARHGAP29, RASIP1, RADIL, CTNNB1, CDH5

Caption: Small GTPases in endothelial barrier regulation. Schematic, as seen from above, represents disorganized junctional complex versus organized junctional complex. Solid arrows depict pathway activation and dotted arrows indicate inactive pathway. (A) Pro-inflammatory cytokines or growth factors bind and activate their corresponding GPCRs or RTKs and activate the RhoA/ROCK/pMLC signaling pathway, which promotes formation of stress fibers and disrupts junctions causing an increase in paracellular permeability. (B) Activation of EPAC via cAMP or cAMP analog activates Rap by promoting GTP exchange. Rasip1 localizes to the junctional complex by binging HEG1 and interacting with active Rap at the cell border. Rasip1 can dimerize via its RA domain and bind 2 Rap molecules at the plasma membrane. The active Rap-rasip1 complex and radil activates ArhGAP29, which inhibits RhoA activity and prevents loss of barrier.
